Reaction: H2O + Gentiotriose <-> beta-D-Glucose + Gentiobiose (SABIO-RK)
MetaNetX Reaction: MNXR172432

Candida albicans: glucan 1,3-beta-glucosidase (EC 3.2.1.58), XOG1 (P29717). Source: Hydrolase and transferase activities of the beta-1,3-exoglucanase of Candida albicans (PMID 10469155).
  Gentiotriose + H2O => beta-D-Glucose + Gentiobiose; rate law Michaelis-Menten; pH 5.6, 30 °C; concentration(Gentiotriose) 0.0002 to 0.008 M, kcat/Km(Gentiotriose) 27 M^-1 s^-1, kcat 3.2 s^-1, Km(Gentiotriose) 0.12 M